3 reactions in ModelSEED biochemistry, ordered through shared intermediates.

1. GPPSYN-RXN (rxn01213): Isopentenyldiphosphate + DMAPP => PPi + Geranyldiphosphate. EC 2.5.1.1
2. geranyl-diphosphate diphosphate-lyase [(3R)-linalool-forming] (rxn07448): H2O + Geranyldiphosphate => PPi + Linalool. EC 4.2.3.26
3. geranyl-diphosphate diphosphate-lyase [(3R)-linalool-forming] (rxn39845): H2O + Geranyldiphosphate => PPi + (-)-Linalool. EC 4.2.3.26

Name of this MetaCyc pathway: (3R)-linalool biosynthesis
Classes: Linalool Biosynthesis; Monoterpenoid Biosynthesis; Terpenoid Biosynthesis; Secondary Metabolite Biosynthesis
Contained in: superpathway of linalool biosynthesis
Contains: geranyl diphosphate biosynthesis